# oligodendrocyte myelin glycoprotein
KEGG ortholog K16666
Symbol: OMG

[Functional classification]
* KEGG Orthology (KO) > Not Included in Pathway or Brite > Unclassified: signaling and cellular processes > Signaling proteins

[Genes in model organisms]
* Homo sapiens (human): OMG
* Mus musculus (house mouse): Omg
* Rattus norvegicus (rat): Omg
* Danio rerio (zebrafish): omg, 137496603

[References]
* Viskochil D et al. The gene encoding the oligodendrocyte-myelin glycoprotein is embedded within the neurofibromatosis type 1 gene. Mol Cell Biol 11:906-12 (1991) PMID:1899288
* Vourc'h P and Andres C. Oligodendrocyte myelin glycoprotein (OMgp): evolution, structure and function. Brain Res Brain Res Rev 45:115-24 (2004) PMID:15145622
